Reaction: Thiamine diphosphate + Methylacetylphosphonate + GCL <-> GCL-ThDP-ligand complex (SABIO-RK)

Escherichia coli: tartronate-semialdehyde synthase (EC 4.1.1.47), gcl (P0AEP7). Source: Glyoxylate carboligase: a unique thiamin diphosphate- dependent enzyme that can cycle between the 4'-aminopyrimidinium and 1',4'-iminopyrimidine tautomeric forms in the absence of the conserved glutamate (PMID 22970650).
  Thiamine diphosphate + Methylacetylphosphonate + GCL => GCL-ThDP-ligand complex; cofactor Mg2+, FAD